Reaction class: C5x-C8y:*-*:C2y+C2y+O5x-C8y+C8y+O1a; C5x-C8y:*-*:C2y+C2y+O5x-C8y+C8y+O1a
KEGG reaction class RC00061 (atom-type changes at the reaction centre, the different atoms and the matched atoms)

Substrate-product pairs
  Ubiquinol / Ubiquinone
  Tetrachlorohydroquinone / Chloranil

Reactions
  Ubiquinol + 2 Ferricytochrome c <=> Ubiquinone + 2 Ferrocytochrome c + 2 H+ (R02161)
  2 Ubiquinol + Oxygen <=> 2 Ubiquinone + 2 H2O (R09504)
  2 Ubiquinol + Oxygen + 4 H+ <=> 2 Ubiquinone + 2 H2O + 4 H+ (R11325)
  2 Ubiquinol + Oxygen + 8 H+ <=> 2 Ubiquinone + 2 H2O + 8 H+ (R11335)
  Tetrachlorohydroquinone + NAD+ <=> Chloranil + NADH + H+ (R11585)
  2 Ubiquinol <=> 2 Ubiquinone + 4 H+ + 4 e- (R11885)
  Ubiquinone + NADH + H+ + 4 H+ <=> Ubiquinol + NAD+ + 4 H+ (R11945)

Pathways
  Chlorocyclohexane and chlorobenzene degradation (rn00361)
  Metabolic pathways (rn01100)
  Microbial metabolism in diverse environments (rn01120)

Orthologs
  NADH-quinone oxidoreductase subunit A [EC:7.1.1.2] (K00330)
  NADH-quinone oxidoreductase subunit B [EC:7.1.1.2] (K00331)
  NADH-quinone oxidoreductase subunit C [EC:7.1.1.2] (K00332)
  NADH-quinone oxidoreductase subunit D [EC:7.1.1.2] (K00333)
  NADH-quinone oxidoreductase subunit E [EC:7.1.1.2] (K00334)
  NADH-quinone oxidoreductase subunit F [EC:7.1.1.2] (K00335)
  NADH-quinone oxidoreductase subunit G [EC:7.1.1.2] (K00336)
  NADH-quinone oxidoreductase subunit H [EC:7.1.1.2] (K00337)
  NADH-quinone oxidoreductase subunit I [EC:7.1.1.2] (K00338)
  NADH-quinone oxidoreductase subunit J [EC:7.1.1.2] (K00339)
  NADH-quinone oxidoreductase subunit K [EC:7.1.1.2] (K00340)
  NADH-quinone oxidoreductase subunit L [EC:7.1.1.2] (K00341)
  NADH-quinone oxidoreductase subunit M [EC:7.1.1.2] (K00342)
  NADH-quinone oxidoreductase subunit N [EC:7.1.1.2] (K00343)
  cytochrome bd ubiquinol oxidase subunit I [EC:7.1.1.7] (K00425)
  cytochrome bd ubiquinol oxidase subunit II [EC:7.1.1.7] (K00426)
  cytochrome o ubiquinol oxidase subunit II [EC:7.1.1.3] (K02297)
  cytochrome o ubiquinol oxidase subunit I [EC:7.1.1.3] (K02298)
  NADH-ubiquinone oxidoreductase chain 1 [EC:7.1.1.2] (K03878)
  NADH-ubiquinone oxidoreductase chain 2 [EC:7.1.1.2] (K03879)
  NADH-ubiquinone oxidoreductase chain 3 [EC:7.1.1.2] (K03880)
  NADH-ubiquinone oxidoreductase chain 4 [EC:7.1.1.2] (K03881)
  NADH-ubiquinone oxidoreductase chain 4L [EC:7.1.1.2] (K03882)
  NADH-ubiquinone oxidoreductase chain 5 [EC:7.1.1.2] (K03883)
  NADH-ubiquinone oxidoreductase chain 6 [EC:7.1.1.2] (K03884)
  NADH dehydrogenase (ubiquinone) Fe-S protein 1 [EC:7.1.1.2] (K03934)
  NADH dehydrogenase (ubiquinone) Fe-S protein 2 [EC:7.1.1.2] (K03935)
  NADH dehydrogenase (ubiquinone) Fe-S protein 3 [EC:7.1.1.2] (K03936)
  NADH dehydrogenase (ubiquinone) Fe-S protein 7 [EC:7.1.1.2] (K03940)
  NADH dehydrogenase (ubiquinone) Fe-S protein 8 [EC:7.1.1.2] (K03941)
  NADH dehydrogenase (ubiquinone) flavoprotein 1 [EC:7.1.1.2] (K03942)
  NADH dehydrogenase (ubiquinone) flavoprotein 2 [EC:7.1.1.2] (K03943)
  NAD(P)H-quinone oxidoreductase subunit 1 [EC:7.1.1.2] (K05572)
  NAD(P)H-quinone oxidoreductase subunit 2 [EC:7.1.1.2] (K05573)
  NAD(P)H-quinone oxidoreductase subunit 3 [EC:7.1.1.2] (K05574)
  NAD(P)H-quinone oxidoreductase subunit 4 [EC:7.1.1.2] (K05575)
  NAD(P)H-quinone oxidoreductase subunit 4L [EC:7.1.1.2] (K05576)
  NAD(P)H-quinone oxidoreductase subunit 5 [EC:7.1.1.2] (K05577)
  NAD(P)H-quinone oxidoreductase subunit 6 [EC:7.1.1.2] (K05578)
  NAD(P)H-quinone oxidoreductase subunit H [EC:7.1.1.2] (K05579)
  NAD(P)H-quinone oxidoreductase subunit I [EC:7.1.1.2] (K05580)
  NAD(P)H-quinone oxidoreductase subunit J [EC:7.1.1.2] (K05581)
  NAD(P)H-quinone oxidoreductase subunit K [EC:7.1.1.2] (K05582)
  NAD(P)H-quinone oxidoreductase subunit L [EC:7.1.1.2] (K05583)
  NAD(P)H-quinone oxidoreductase subunit M [EC:7.1.1.2] (K05584)
  NAD(P)H-quinone oxidoreductase subunit N [EC:7.1.1.2] (K05585)
  bidirectional [NiFe] hydrogenase diaphorase subunit [EC:7.1.1.2] (K05586)
  bidirectional [NiFe] hydrogenase diaphorase subunit [EC:7.1.1.2] (K05587)
  bidirectional [NiFe] hydrogenase diaphorase subunit [EC:7.1.1.2] (K05588)
  NADH-quinone oxidoreductase subunit C/D [EC:7.1.1.2] (K13378)
  NADH-quinone oxidoreductase subunit B/C/D [EC:7.1.1.2] (K13380)
  NADH-quinone oxidoreductase subunit L/M [EC:7.1.1.2] (K15863)
  ubiquinol oxidase [EC:1.10.3.11] (K17893)
  tetrachlorobenzoquinone reductase [EC:1.1.1.404] (K21607)
